6-Thioinosine-5'-triphosphate (cpd16421) in ModelSEED biochemistry

formula C10H11N4O13P3S, charge -4, mass 521.0; SMILES O=P([O-])([O-])OP(=O)([O-])OP(=O)([O-])OC[C@H]1O[C@@H](n2cnc3c(=S)[nH]cnc32)[C@H](O)[C@@H]1O; InChIKey GQNRDWAOABGWGP-KQYNXXCUSA-J

Synonyms: 6-Mercaptopurine ribonucleoside triphosphate

KEGG C16617

Formed in:
- 6-Thioinosine-5'-diphosphate => 6-Thioinosine-5'-triphosphate (rxn11770, EC 2.7.4.-)
- ATP + 6-Thioinosine-5'-diphosphate <=> ADP + 6-Thioinosine-5'-triphosphate (rxn12026, EC 2.7.4.-)
Consumed in:
- H2O + 6-Thioinosine-5'-triphosphate <=> PPi + 2 H+ + 6-Thioinosine 5'-monophosphate (rxn11771, EC 3.6.1.19)